Oncogenic Herpesvirus KSHV Hijacks BMP-Smad1-Id Signaling to Promote Tumorigenesis
Oncogenic Herpesvirus KSHV Hijacks BMP-Smad1-Id Signaling to Promote Tumorigenesis. Deguang Liang, et al. PLoS Pathog. 2014 Jul;10(7):e1004253. PMC4092152, F8

Small inhibitors targeting BMP-Smad1-Id signaling pathway through different mechanisms may serve as potential therapeutics of KS by targeting Id expression.
